Enzyme: alliin lyase
EC 4.4.1.4
Class: Lyases > Carbon-sulfur lyases > Carbon-sulfur lyases (only sub-subclass identified to date)
Systematic name: S-alkyl-L-cysteine S-oxide alkyl-sulfenate-lyase (2-aminoacrylate-forming)
Also called: alliinase; cysteine sulfoxide lyase; alkylcysteine sulfoxide lyase; S-alkylcysteine sulfoxide lyase; L-cysteine sulfoxide lyase; S-alkyl-L-cysteine sulfoxide lyase; alliin alkyl-sulfenate-lyase

Reaction:
- an S-alkyl-L-cysteine S-oxide = an alkyl sulfenate + 2-aminoacrylate

Reactions in KEGG:
- S-Alkyl-L-cysteine S-oxide <=> Alkyl sulfenate + Dehydroalanine (R03901)

Substrates:
- S-alkyl-L-cysteine S-oxide

Products:
- alkyl sulfenate; 2-aminoacrylate

Comment:
- A pyridoxal-phosphate protein.

History:
- EC 4.4.1.4 created 1961

References:
- Durbin RD and Uchytil TF. Purification and properties of alliin lyase from the fungus Penicillium corymbiferum. Biochim Biophys Acta 235:518-520 (1971)
- GORIACHENKOVA EV. [Ferment of garlic forming allicin (allinase)-phosphopyridoxal proteid]. Dokl Akad Nauk SSSR 87:457-60 (1952) PMID:13020993
- Jacobsen JV et al. Product inhibition of the cysteine sulfoxide lyase of Tulbaghia violacea. Arch Biochem Biophys 127:252-258 (1968)
